Slc37a4 (MGI:MGI:1316650)
GO-CAM causal activity model. Organism: Mus musculus.

Annotated activities:
- Slc37a4 acts causally upstream of or within post-embryonic hemopoiesis [mutant phenotype: PMID 12925567]
- Slc37a4 acts causally upstream of or within glycogen metabolic process [mutant phenotype: PMID 12925567]
- Slc37a4 acts causally upstream of or within glucose-6-phosphate transport (occurs in brain) [mutant phenotype: PMID 15661744]
- Slc37a4 acts causally upstream of or within cytokine production (output Csf3) [mutant phenotype: PMID 12925567]
- Slc37a4 acts causally upstream of or within glucose-6-phosphate transport [genetic interaction: PMID 15661744]
- Slc37a4 acts causally upstream of or within cholesterol homeostasis [mutant phenotype: PMID 16891306]
- Slc37a4 acts causally upstream of or within intracellular calcium ion homeostasis (occurs in neutrophil; occurs in peritoneal cavity) [mutant phenotype: PMID 16891306]
- Slc37a4 acts causally upstream of or within glucose homeostasis [mutant phenotype: PMID 12925567]
- Slc37a4 acts causally upstream of or within respiratory burst (occurs in peritoneal cavity; occurs in neutrophil) [mutant phenotype: PMID 16891306]
- Slc37a4 acts causally upstream of or within intracellular calcium ion homeostasis (occurs in neutrophil) [mutant phenotype: PMID 12925567]
- Slc37a4 acts causally upstream of or within lactate metabolic process (occurs in plasma) [mutant phenotype: PMID 16891306]
- Slc37a4 acts causally upstream of or within positive regulation of catalytic activity [mutant phenotype: PMID 17588937]
- Slc37a4 acts causally upstream of or within steroid metabolic process (occurs in liver) [mutant phenotype: PMID 17588937]
- Slc37a4 acts causally upstream of or within negative regulation of chemokine production [mutant phenotype: PMID 16891306]
- Slc37a4 acts causally upstream of or within myeloid progenitor cell differentiation (occurs in bone marrow) [mutant phenotype: PMID 16891306]
- Slc37a4 acts causally upstream of or within neutrophil homeostasis (occurs in peritoneal cavity; acts on population of neutrophil) [mutant phenotype: PMID 16891306]
- Slc37a4 acts causally upstream of or within neutrophil chemotaxis (occurs in peritoneal cavity; results in movement of neutrophil) [mutant phenotype: PMID 16891306]
- Slc37a4 acts causally upstream of or within triglyceride metabolic process (occurs in plasma) [mutant phenotype: PMID 12925567]